Pathway: coenzyme A biosynthesis
Organism: Dictyostelium discoideum (Social amoeba)

Class: Cofactor biosynthesis

Sub-pathway: CoA from (R)-pantothenate
Step 3 of 5: Putative phosphopantothenoylcysteine decarboxylase, gene ppcdc, UniProt Q54Y51, EC 4.1.1.36
  N-[(R)-4-phosphopantothenoyl]-L-cysteine + H(+) = (R)-4'-phosphopantetheine + CO2 [RHEA:16793]
  Cofactors: FMN
